IDF-11774
Homo sapiens, Comparative Toxicogenomics Database, MeSH C000620496

Effects on cell and tissue processes:
- IDF-11774 inhibits the reaction [[Trabectedin affects reactive oxygen species metabolic process] which results in increased abundance of Reactive Oxygen Species], in A549 Cells (PMID 36396105)
